Text mining of the figure suggests these Homo sapiens genes: G6PD, PFKFB3, TIGAR, BPGM

Caption: TIGAR functions as a Fru-2,6-BPase to reduce the level of Fru-2,6-P2 and inhibit the activity of PFK-1. Therefore, TIGAR can inhibit glycolysis and promote the pentose phosphate pathway and nucleotide synthesis. However, TIGAR has a stronger catalytic activity for 2,3-BPG. 1,3-BPG 1,3-diphosphoglycerate, 2,3-BPG 2,3-diphosphoglycerate, BPGM diphosphoglycerate mutase, DHAP dihydroxyacetone phosphate, DPGP 2-phosphoglycerate phosphatase, fructose-6-P fructose-6-phosphate, fructose-1,6-P2 fructose-1,6-diphosphate, fructose-2,6-P2 fructose-2,6-diphosphate, GA-3-P glyceraldehyde 3-phosphate, glucose-6-P glucose-6-phosphoric acid, HK hexokinase; PEP phosphoenolpyruvate, PFK-1 phosphofructokinase 1, PFKFB phosphofructokinase/fructose bisphosphatase, PGI glucose glucosyl isomerase, PGAM phosphoglycerate mutase, 2-PGA 2-phosphoglycerate, 3-PGA 3-phosphoglycerate.
Paper: Structure, regulation, and biological functions of TIGAR and its role in diseases. Jie Tang, et al. Acta Pharmacol Sin. 2021 Oct;42(10):1547-1555. PMC8463536, F4
Pathway figure: Enzymatic activity of TIGAR
